Organism: Aspergillus fumigatus (strain CBS 144.89 / FGSC A1163 / CEA10) (Neosartorya fumigata)

Sub-pathway: chorismate from D-erythrose 4-phosphate and phosphoenolpyruvate
Step 2 of 7: Pentafunctional AROM polypeptide, gene aroM, UniProt B0XRM8, EC 4.2.3.4, 2.5.1.19, 2.7.1.71, 4.2.1.10, 1.1.1.25
  7-phospho-2-dehydro-3-deoxy-D-arabino-heptonate = 3-dehydroquinate + phosphate [RHEA:21968]
  3-dehydroquinate = 3-dehydroshikimate + H2O [RHEA:21096]
  shikimate + NADP(+) = 3-dehydroshikimate + NADPH + H(+) [RHEA:17737]
  shikimate + ATP = 3-phosphoshikimate + ADP + H(+) [RHEA:13121]
  3-phosphoshikimate + phosphoenolpyruvate = 5-O-(1-carboxyvinyl)-3-phosphoshikimate + phosphate [RHEA:21256]
  Cofactors: Zn(2+)
  Location: Cytoplasm
  Function: The AROM polypeptide catalyzes 5 consecutive enzymatic reactions in prechorismate polyaromatic amino acid biosynthesis.
  Evidence for the pathway: by sequence model
Step 3 of 7: Pentafunctional AROM polypeptide, gene aroM, UniProt B0XRM8, EC 4.2.3.4, 2.5.1.19, 2.7.1.71, 4.2.1.10, 1.1.1.25
  7-phospho-2-dehydro-3-deoxy-D-arabino-heptonate = 3-dehydroquinate + phosphate [RHEA:21968]
  3-dehydroquinate = 3-dehydroshikimate + H2O [RHEA:21096]
  shikimate + NADP(+) = 3-dehydroshikimate + NADPH + H(+) [RHEA:17737]
  shikimate + ATP = 3-phosphoshikimate + ADP + H(+) [RHEA:13121]
  3-phosphoshikimate + phosphoenolpyruvate = 5-O-(1-carboxyvinyl)-3-phosphoshikimate + phosphate [RHEA:21256]
  Cofactors: Zn(2+)
  Location: Cytoplasm
  Evidence for the pathway: by sequence model
Step 4 of 7: Pentafunctional AROM polypeptide, gene aroM, UniProt B0XRM8, EC 4.2.3.4, 2.5.1.19, 2.7.1.71, 4.2.1.10, 1.1.1.25
  7-phospho-2-dehydro-3-deoxy-D-arabino-heptonate = 3-dehydroquinate + phosphate [RHEA:21968]
  3-dehydroquinate = 3-dehydroshikimate + H2O [RHEA:21096]
  shikimate + NADP(+) = 3-dehydroshikimate + NADPH + H(+) [RHEA:17737]
  shikimate + ATP = 3-phosphoshikimate + ADP + H(+) [RHEA:13121]
  3-phosphoshikimate + phosphoenolpyruvate = 5-O-(1-carboxyvinyl)-3-phosphoshikimate + phosphate [RHEA:21256]
  Cofactors: Zn(2+)
  Location: Cytoplasm
  Evidence for the pathway: by sequence model
Step 5 of 7: Pentafunctional AROM polypeptide, gene aroM, UniProt B0XRM8, EC 4.2.3.4, 2.5.1.19, 2.7.1.71, 4.2.1.10, 1.1.1.25
  7-phospho-2-dehydro-3-deoxy-D-arabino-heptonate = 3-dehydroquinate + phosphate [RHEA:21968]
  3-dehydroquinate = 3-dehydroshikimate + H2O [RHEA:21096]
  shikimate + NADP(+) = 3-dehydroshikimate + NADPH + H(+) [RHEA:17737]
  shikimate + ATP = 3-phosphoshikimate + ADP + H(+) [RHEA:13121]
  3-phosphoshikimate + phosphoenolpyruvate = 5-O-(1-carboxyvinyl)-3-phosphoshikimate + phosphate [RHEA:21256]
  Cofactors: Zn(2+)
  Location: Cytoplasm
  Evidence for the pathway: by sequence model
Step 6 of 7: Pentafunctional AROM polypeptide, gene aroM, UniProt B0XRM8, EC 4.2.3.4, 2.5.1.19, 2.7.1.71, 4.2.1.10, 1.1.1.25
  7-phospho-2-dehydro-3-deoxy-D-arabino-heptonate = 3-dehydroquinate + phosphate [RHEA:21968]
  3-dehydroquinate = 3-dehydroshikimate + H2O [RHEA:21096]
  shikimate + NADP(+) = 3-dehydroshikimate + NADPH + H(+) [RHEA:17737]
  shikimate + ATP = 3-phosphoshikimate + ADP + H(+) [RHEA:13121]
  3-phosphoshikimate + phosphoenolpyruvate = 5-O-(1-carboxyvinyl)-3-phosphoshikimate + phosphate [RHEA:21256]
  Cofactors: Zn(2+)
  Location: Cytoplasm
  Evidence for the pathway: by sequence model

Pathway: chorismate biosynthesis (metabolic intermediate biosynthesis) in Aspergillus fumigatus (strain CBS 144.89 / FGSC A1163 / CEA10) (Neosartorya fumigata).
